Complex: HAS2-HAS3 hyaluronan biosynthesis complex
Organism: Homo sapiens
Complex Portal accession: CPX-8424
Also called: HAS complex; HAS2-HAS3 UDP-N-acetylglucosamine transferase complex

Glycosyltransferase required for the elongation of hyaluronan, a glycosaminoglycan present in the pericellular and extracellular matrix. Has enzyme complex catalyze the alternating transfer of UDP-alpha-D-glucuronate(3-) (CHEBI:58052) in beta 1-3 linkage to N-acetylglucosamine and UDP-N-acetyl-alpha-D-glucosamine(2-) (CHEBI:57705) in beta 1-4 linkage to glucuronic acid. The combination of HAS enzymes and the cellular environment have specific effects on Hyaluronan biosynthesis.

Properties: The domain for HAS homo- and heteromeric formation is located close to the N-terminal part of the enzymes but there is at least one other binding domain between the HAS polypeptides that resides outside of the N-terminal region, closer to the C-terminal.

Gene Ontology: hyaluronan synthase activity (GO:0050501); hyaluronan biosynthetic process (GO:0030213); plasma membrane (GO:0005886); Golgi apparatus (GO:0005794); UDP-N-acetylglucosamine transferase complex (GO:0043541)

Components:
- HAS3 (Hyaluronan synthase 3, UniProt O00219)
- HAS2 (Hyaluronan synthase 2, UniProt Q92819)

EC: 2.4.1.212
Rhea reactions: RHEA:12528, RHEA:20465
Evidence: physical interaction evidence used in manual assertion (ECO:0000353); intact:EBI-16629623
References: PMID 26474840, PMID 25795779